MNXR161029: Phospholipase A2(C16:0,C18:1)

Reaction: Lysophosphatidyl ethanolamine(plasmodium,C16:0) (MNXM1093306) + (9Z)-octadecenoate (MNXM1364393) = Phosphatidyl ethanolamine(plasmodium,C16:0,C18:1) (MNXM1093923) + H2O (WATER)
Not balanced or not checked.
Compounds:
- Lysophosphatidyl ethanolamine(plasmodium,C16:0) (MNXM1093306; biggM:lpe_pf_16_0)
- (9Z)-octadecenoate (MNXM1364393; chebi:30823), C18H33O2, charge -1, SMILES CCCCCCCC/C=C\CCCCCCCC(=O)[O-]
- Phosphatidyl ethanolamine(plasmodium,C16:0,C18:1) (MNXM1093923; biggM:pe_pf_16_0_18_1)
- H2O (WATER; mnx:WATER), H2O, charge 0, SMILES [H]O[H]

The same reaction in each source database:
- BiGG PLA2_1_16_0_18_1 (Phospholipase A2(C16:0,C18:1)): H+ + Octadecenoate (n-C18:1) + Lysophosphatidyl ethanolamine(plasmodium,C16:0) = H2O H2O + Phosphatidyl ethanolamine(plasmodium,C16:0,C18:1)
